MNXR202378: reaction in the MetaNetX namespace

Reaction: (indol-3-yl)acetate [side 1] + a dicarboxylate [side 2] = (indol-3-yl)acetate [side 2] + a dicarboxylate [side 1]
Mass and charge balanced. Transport between compartments.
Compounds:
- (indol-3-yl)acetate (MNXM383; chebi:30854), C10H8NO2, charge -1, SMILES O=C([O-])CC1=CNC2=C1C=CC=C2
- a dicarboxylate (MNXM735802; chebi:28965), C2O4*, charge -2, SMILES O=C([O-])[*]C(=O)[O-]

The same reaction in each source database:
- Rhea 75983: (indol-3-yl)acetate(out) + a dicarboxylate(in) = (indol-3-yl)acetate(in) + a dicarboxylate(out)
